Genes involved in glucose sensing, the reward system, sweet 
taste receptors, the endocannabinoid system, and insulin mediated glucose uptake 
found to have SNP associations with dietary sugar intake and/or cardiometabolic 
risk factors in children
Dietary Sugar Research in Preschoolers: Methodological, Genetic, and Cardiometabolic Considerations. Jessica Yu, et al. Rev Cardiovasc Med. 2023 Sep;24(9):259. PMC11262449, F1

Genes involved in glucose sensing, the reward system, sweet taste receptors, the endocannabinoid system, and insulin mediated glucose uptake found to have SNP associations with dietary sugar intake and/or cardiometabolic risk factors in children. (A) The solute carrier family 2 (SLC2A2) gene encodes GLUT2†, a facilitated glucose transporter, which has both transport and receptor functions. DRD2†encodes dopamine receptor D2. (B) TAS1R2* and TAS1R3* code for proteins (T1R2 and T1R3) that heterodimerize to form sweet taste receptors. GNAT3* encodes the alpha subunit of gustducin, the G protein responsible for transmitting sweet, bitter and umami tastes from taste receptors. Endocannabinoids bind with G-protein coupled cannabinoid receptors, i.e., CB1 and CB2 encoded by CNR1†and CNR2 respectively. (C) Proprotein convertase subtilisin/kexin type 1 and 2 (PCSK1*¤, PCSK2¤) encode proprotein convertase 1/3 and 2 (PC1/3, PC2) respectively. INSR*¤ encodes preprotein precursors cleaved into alpha and beta subunits of the heterotetrameric insulin receptor. Binding of ligands including insulin and insulin like growth factor 1 (IGF-1) along with insulin receptor substrate 1 (IRS1¤) or insulin receptor substrate 2 (IRS2) to the insulin receptor results in activation of the insulin signaling pathway. *Genes that have been studied in preschool-aged children (includes 18 months–5 years) for a relationship with dietary sugar intake and/or cardiometabolic risk [45, 46, 47, 48, 49, 50, 51, 52]. †Genes that have been studied in children aged 6–13 years old for a relationship between SNPs with dietary sugar intake and/or cardiometabolic risk and are potentially of interest for studies in preschool-aged children [53, 54, 55, 56]. ¤Genes that have been studied in children aged 4–18 years old for a relationship between SNPs with dietary sugar intake and/or cardiometabolic risk and are potentially of interest for studies in preschool-aged children [57, 58, 59, 60, 61]. BMI, body mass index; CB1, cannabinoid receptor type 1; CB2, cannabinoid receptor type 2; CNR1, cannabinoid receptor 1; CNR2, cannabinoid receptor 2; DRD2, dopamine receptor D2; GLUT2, glucose transporter 2; GLUT4, glucose transporter 4; GNAT3, G protein subunit alpha transducin 3; GSV, GLUT4 storage vesicle; INSR, insulin receptor; IRS1, insulin receptor substrate 1; IRS2, insulin receptor substrate; SLC2A2, solute carrier family 2 member 2, SNP, single nucleotide polymorphism; TAS1R2, taste 1 receptor member 2; TAS1R3, taste 1 receptor member 3; T1R2, taste receptor type 1 member 2; T1R3, taste receptor type 1 member 3; PCSK1, proprotein convertase subtilisin/kexin type 1; PCSK2, proprotein convertase subtilisin/kexin type 2; PC1/3, proprotein convertase 1/3; PC2, proprotein convertase 2; PI3K, phosphatidylinositol 3-kinase; T2D, type 2 diabetes; D2, opamine receptor D2.

Text mining of the figure suggests these Homo sapiens genes: INSR, IRS1, IRS2
